ENOX2 (ecto-NOX disulfide-thiol exchanger 2)
Signalling relations curated in SPIKE. Organism: Homo sapiens.

- Interacts with: MAGEA11 (IP) [PMID 16189514]; ENOX1 (Y2H) [PMID 16189514]